3,4,3',4'-tetrachlorobiphenyl
Poeciliopsis lucida, Comparative Toxicogenomics Database, MeSH C028451

3,4,3',4'-tetrachlorobiphenyl results in increased activity of protein:
- CYP1A (PMID 10696780)
